Reaction: beta-L-fructofuranose (MNXM44128) [side 1] = beta-L-fructofuranose (MNXM44128) [side 2]
Mass and charge balanced. Transport between compartments.
Compounds:
- beta-L-fructofuranose (MNXM44128; chebi:43703), C6H12O6, charge 0, SMILES OC[C@@H]1O[C@@](O)(CO)[C@H](O)[C@H]1O

The same reaction in each source database:
- ModelSEED: beta-L-fructofuranose [outside] = beta-L-fructofuranose [inside]

Names: TRANS-RXNAVI-26433.ce.brachyexp.CPD-10730_CPD-10730

Source identifiers: ModelSEED rxn29397
MetaNetX MNXR178733
